Organism: Caulobacter crescentus CB15
Source: CollecTF

Activated targets (2):
- CC_1665: site GATGTTCTGTGTATGTTTT at NC_002696.2:1840512-1840530, Motif-discovery, PSSM site search, qRT-PCR [RNA], PMID 18083815
- CC_2433: site ATTATTTTCATTATGTTTT at NC_002696.2:2640108-2640126, Motif-discovery, PSSM site search, qRT-PCR [RNA], PMID 18083815

Repressed targets (41):
- CC_1902: site AATGTTCTCCTGGTGTTCC at NC_002696.2:2097408-2097426, Motif-discovery, PSSM site search, qRT-PCR [RNA], Visual sequence inspection, PMID 18083815
- CC_0627: site AAAGTTCGCGTTATGTTCT at NC_002696.2:693913-693931, Motif-discovery, PSSM site search, qRT-PCR [RNA], Visual sequence inspection, PMID 18083815
- CC_3467: site CATGTTCCAGCTTTGTTCG at NC_002696.2:3711920-3711938, Motif-discovery, PSSM site search, qRT-PCR [RNA], Visual sequence inspection, PMID 18083815
- CC_3518: site GATGTTCATGTATTGTTCT at NC_002696.2:3761866-3761884, Motif-discovery, PSSM site search, qRT-PCR [RNA], Visual sequence inspection, PMID 18083815
- CC_2332: site ATCGTTCTTGATTTGTTCT at NC_002696.2:2534533-2534551, Motif-discovery, PSSM site search, qRT-PCR [RNA], Visual sequence inspection, PMID 18083815
Operon CC_1927 to CC_1926
  - CC_1927: site CATATTCCGGTTTTGTTCT at NC_002696.2:2126518-2126536, Motif-discovery, PSSM site search, qRT-PCR [RNA], Visual sequence inspection, PMID 18083815; site AGATTTCTTGTTTTGTTCC at NC_002696.2:2126500-2126518, Motif-discovery, PSSM site search, qRT-PCR [RNA], Visual sequence inspection, PMID 18083815; site TCTGTTCACAAGATGTTCC at NC_002696.2:2126534-2126552, Motif-discovery, PSSM site search, qRT-PCR [RNA], Visual sequence inspection, PMID 18083815; site CATATTCCGGTTTTGTTCT at NC_002696.2:2126518-2126536, Ad-hoc qualitative phenotype observation, DNA-array expression analysis, PSSM site search, PMID 21685367; site AGATTTCTTGTTTTGTTCC at NC_002696.2:2126500-2126518, Ad-hoc qualitative phenotype observation, DNA-array expression analysis, PSSM site search, PMID 21685367; site TCTGTTCACAAGATGTTCC at NC_002696.2:2126534-2126552, Ad-hoc qualitative phenotype observation, DNA-array expression analysis, PSSM site search, PMID 21685367
  - CC_1926
- CC_3213: site CATGTTCCACTTTTGTTCT at NC_002696.2:3472741-3472759, Motif-discovery, PSSM site search, qRT-PCR [RNA], Visual sequence inspection, PMID 18083815
- CC_2272: site AATGTTCTTGTTATGTTCT at NC_002696.2:2468282-2468300, Motif-discovery, PSSM site search, qRT-PCR [RNA], Visual sequence inspection, PMID 18083815
- CC_3424: site AATGTTCCTGAATTGTTCT at NC_002696.2:3669757-3669775, Motif-discovery, PSSM site search, qRT-PCR [RNA], Visual sequence inspection, PMID 18083815
- CC_1330: site TATGTTCTTGTTATGTTCG at NC_002696.2:1483049-1483067, Motif-discovery, PSSM site search, qRT-PCR [RNA], Visual sequence inspection, PMID 18083815
- CC_1054: site TTTGTTCTCGGCTTGTTCT at NC_002696.2:1186092-1186110, Motif-discovery, PSSM site search, qRT-PCR [RNA], Visual sequence inspection, PMID 18083815
- CC_2040: site CATGTTCCCTTTCTGTTTC at NC_002696.2:2245300-2245318, Motif-discovery, PSSM site search, qRT-PCR [RNA], Visual sequence inspection, PMID 18083815
- CC_1087: site CATGTTCGCAAGATGTTCC at NC_002696.2:1219063-1219081, Motif-discovery, PSSM site search, qRT-PCR [RNA], Visual sequence inspection, PMID 18083815
Operon CC_2879 to CC_2881
  - CC_2879: site CATGTTCTGACTATGTTCC at NC_002696.2:3102815-3102833, Motif-discovery, PSSM site search, qRT-PCR [RNA], Visual sequence inspection, PMID 18083815
  - CC_2880
  - CC_2881
Operon CC_3038 to CC_3039
  - CC_3038: site AATGTTCCTATAATGTTCT at NC_002696.2:3255591-3255609, Motif-discovery, PSSM site search, qRT-PCR [RNA], Visual sequence inspection, PMID 18083815
  - CC_3037: site AATGTTCCTATAATGTTCT at NC_002696.2:3255591-3255609, Motif-discovery, PSSM site search, qRT-PCR [RNA], Visual sequence inspection, PMID 18083815
  - CC_3036
  - CC_3039
- CC_3356: site CATGTTCTCGTATTGTTCG at NC_002696.2:3603584-3603602, Motif-discovery, PSSM site search, qRT-PCR [RNA], Visual sequence inspection, PMID 18083815
- CC_1531: site ATTGTTCTTGATATGTTCC at NC_002696.2:1696063-1696081, Motif-discovery, PSSM site search, qRT-PCR [RNA], Visual sequence inspection, PMID 18083815; site TATGTTCCAACTTCGTTTG at NC_002696.2:1696052-1696070, Motif-discovery, PSSM site search, qRT-PCR [RNA], Visual sequence inspection, PMID 18083815
- CC_1983: site GATGATCCCGTTTCGTTCC at NC_002696.2:2187555-2187573, Motif-discovery, PSSM site search, qRT-PCR [RNA], Visual sequence inspection, PMID 18083815
- CC_0140: site AACGTTCGTTTTTCGTTCT at NC_002696.2:152663-152681, Motif-discovery, PSSM site search, qRT-PCR [RNA], Visual sequence inspection, PMID 18083815
- CC_0383: site TATGTTCCTGAAAAGTTCT at NC_002696.2:403480-403498, Motif-discovery, PSSM site search, qRT-PCR [RNA], Visual sequence inspection, PMID 18083815
Operon CC_3238 to CC_3236
  - CC_3238: site CGCGTTCATCATGTGTTCT at NC_002696.2:3500343-3500361, Motif-discovery, PSSM site search, qRT-PCR [RNA], Visual sequence inspection, PMID 18083815
  - CC_3237
  - CC_3236
- CC_3225: site TTTGTTCGCCAGATTTTTT at NC_002696.2:3488458-3488476, Motif-discovery, PSSM site search, qRT-PCR [RNA], Visual sequence inspection, PMID 18083815
- CC_0382: site TATGTTCCTGAAAAGTTCT at NC_002696.2:403480-403498, Motif-discovery, PSSM site search, qRT-PCR [RNA], Visual sequence inspection, PMID 18083815
- CC_2590: site TTTGTTCGCATCTTGTTCT at NC_002696.2:2799286-2799304, Motif-discovery, PSSM site search, qRT-PCR [RNA], Visual sequence inspection, PMID 18083815; site CTTGTTCTCGCGACGTTCG at NC_002696.2:2799105-2799123, Motif-discovery, PSSM site search, qRT-PCR [RNA], Visual sequence inspection, PMID 18083815
- CC_1532: site ATTGTTCTTGATATGTTCC at NC_002696.2:1696063-1696081, Motif-discovery, PSSM site search, qRT-PCR [RNA], Visual sequence inspection, PMID 18083815; site TATGTTCCAACTTCGTTTG at NC_002696.2:1696052-1696070, Motif-discovery, PSSM site search, qRT-PCR [RNA], Visual sequence inspection, PMID 18083815
- CC_3515: site AGAGTTCGCATTATGTTCT at NC_002696.2:3760878-3760896, Motif-discovery, PSSM site search, qRT-PCR [RNA], Visual sequence inspection, PMID 18083815
- CC_1468: site TTTGTTCTCATAACGTTCT at NC_002696.2:1617587-1617605, Motif-discovery, PSSM site search, qRT-PCR [RNA], Visual sequence inspection, PMID 18083815
- CC_3130: site TTTGTTCTCGAAAGGTTTC at NC_002696.2:3371179-3371197, Motif-discovery, PSSM site search, qRT-PCR [RNA], Visual sequence inspection, PMID 18083815; site GTTTTTCCGGATTTGTTCT at NC_002696.2:3371168-3371186, Motif-discovery, PSSM site search, qRT-PCR [RNA], Visual sequence inspection, PMID 18083815
- CC_2878: site CATGTTCTGACTATGTTCC at NC_002696.2:3102815-3102833, Motif-discovery, PSSM site search, qRT-PCR [RNA], Visual sequence inspection, PMID 18083815
Operon CC_2589 to CC_2590
  - CC_2589: site TTTGTTCGCATCTTGTTCT at NC_002696.2:2799286-2799304, Motif-discovery, PSSM site search, qRT-PCR [RNA], Visual sequence inspection, PMID 18083815; site CTTGTTCTCGCGACGTTCG at NC_002696.2:2799105-2799123, Motif-discovery, PSSM site search, qRT-PCR [RNA], Visual sequence inspection, PMID 18083815
- CC_1928: site CATATTCCGGTTTTGTTCT at NC_002696.2:2126518-2126536, Motif-discovery, PSSM site search, qRT-PCR [RNA], Visual sequence inspection, PMID 18083815; site AGATTTCTTGTTTTGTTCC at NC_002696.2:2126500-2126518, Motif-discovery, PSSM site search, qRT-PCR [RNA], Visual sequence inspection, PMID 18083815
Operon CC_1086 to CC_1087
  - CC_1086: site CATGTTCGCAAGATGTTCC at NC_002696.2:1219063-1219081, Motif-discovery, PSSM site search, qRT-PCR [RNA], Visual sequence inspection, PMID 18083815
- CC_3214: site CATGTTCCACTTTTGTTCT at NC_002696.2:3472741-3472759, Motif-discovery, PSSM site search, qRT-PCR [RNA], Visual sequence inspection, PMID 18083815

Regulon: LexA regulon
Regulator gene: Q9A724
